SEC18 (SGD:S000000284)
GO-CAM causal activity model. Organism: Saccharomyces cerevisiae S288C.

Annotated activities:
- SEC18 has ATP hydrolysis activity; input SEC17 [PMID 10387016]
- SEC18 has SNARE binding [PMID 27364524]
- SEC18 acts in Golgi to plasma membrane protein transport [PMID 2071670]
- SEC18 acts in macroautophagy [PMID 11694599]
- SEC18 acts in autophagosome assembly [PMID 11694599]
- SEC18 acts in vesicle fusion with Golgi apparatus [PMID 9382859]
- SEC18 acts in vacuole fusion, non-autophagic [PMID 9685264]
- SEC18 acts in endoplasmic reticulum to Golgi vesicle-mediated transport [PMID 9382859]
- SEC18 acts in inter-Golgi cisterna vesicle-mediated transport [PMID 2071670]
- SEC18 acts in SNARE complex disassembly [PMID 9425154]
- SEC18 has phosphatidic acid binding [PMID 27364524]
Other statements:
- SEC18 (located in Golgi apparatus) [PMID 23613772]
- SEC18 (located in cytosol) [PMID 26928762]
- SEC18 (located in mating projection tip) [PMID 19053807]